RHEA:38435: 1,3-di-(9Z-octadecenoyl)-glycerol + (9Z)-octadecenoyl-CoA = 1,2,3-tri-(9Z-octadecenoyl)-glycerol + CoA

Participants:
- 1,3-di-(9Z-octadecenoyl)-glycerol [1,3-dioleoylglycerol]: CHEBI:75735; formula C39H72O5, charge 0; SMILES CCCCCCCC/C=C\CCCCCCCC(=O)OCC(O)COC(=O)CCCCCCC/C=C\CCCCCCCC
- (9Z)-octadecenoyl-CoA [oleoyl-CoA(4−)]: CHEBI:57387; formula C39H64N7O17P3S, charge -4; SMILES CCCCCCCC/C=C\CCCCCCCC(=O)SCCNC(=O)CCNC(=O)[C@H](O)C(C)(C)COP(=O)([O-])OP(=O)([O-])OC[C@H]1O[C@@H](n2cnc3c(N)ncnc32)[C@H](O)[C@@H]1OP(=O)([O-])[O-]
- 1,2,3-tri-(9Z-octadecenoyl)-glycerol [triolein]: CHEBI:53753; formula C57H104O6, charge 0; SMILES CCCCCCCC/C=C\CCCCCCCC(=O)OCC(COC(=O)CCCCCCC/C=C\CCCCCCCC)OC(=O)CCCCCCC/C=C\CCCCCCCC
- CoA [coenzyme A(4−)]: CHEBI:57287; formula C21H32N7O16P3S, charge -4; SMILES CC(C)(COP(=O)([O-])OP(=O)([O-])OC[C@H]1O[C@@H](n2cnc3c(N)ncnc32)[C@H](O)[C@@H]1OP(=O)([O-])[O-])[C@@H](O)C(=O)NCCC(=O)NCCS
Reaction SMILES (left to right): CCCCCCCC/C=C\CCCCCCCC(=O)OCC(O)COC(=O)CCCCCCC/C=C\CCCCCCCC.CCCCCCCC/C=C\CCCCCCCC(=O)SCCNC(=O)CCNC(=O)[C@H](O)C(C)(C)COP(=O)([O-])OP(=O)([O-])OC[C@H]1O[C@@H](N2C=NC3=C2N=CN=C3N)[C@H](O)[C@@H]1OP(=O)([O-])[O-]>>CCCCCCCC/C=C\CCCCCCCC(=O)OCC(COC(=O)CCCCCCC/C=C\CCCCCCCC)OC(=O)CCCCCCC/C=C\CCCCCCCC.CC(C)(COP(=O)([O-])OP(=O)([O-])OC[C@H]1O[C@@H](N2C=NC3=C2N=CN=C3N)[C@H](O)[C@@H]1OP(=O)([O-])[O-])[C@@H](O)C(=O)NCCC(=O)NCCS
Status: approved, chemically balanced.
Specific form of: di-(9Z)-octadecenoylglycerol + (9Z)-octadecenoyl-CoA = 1,2,3-tri-(9Z-octadecenoyl)-glycerol + CoA (RHEA:45780)

Enzymes curated in Swiss-Prot (14 proteins, 9 organisms):
- Mus musculus (Mouse): Dgat2, Diacylglycerol O-acyltransferase 2 (Q9DCV3; physiological direction left-to-right; experimental; PMID:23066022); Dgat1, Diacylglycerol O-acyltransferase 1 (Q9Z2A7; physiological direction left-to-right; experimental; PMID:23066022)
- Bos taurus (Bovine): DGAT2, Diacylglycerol O-acyltransferase 2 (Q70VZ8; physiological direction left-to-right; by similarity); DGAT1, Diacylglycerol O-acyltransferase 1 (Q8MK44; physiological direction left-to-right; by similarity)
- Chlorocebus aethiops (Green monkey) (Cercopithecus aethiops): DGAT1, Diacylglycerol O-acyltransferase 1 (Q9GMF1; physiological direction left-to-right; by similarity)
- Danio rerio (Zebrafish) (Brachydanio rerio): dgat2, Diacylglycerol O-acyltransferase 2 (Q4V9F0; physiological direction left-to-right; by similarity)
- Dictyostelium discoideum (Social amoeba): dgat2, Diacylglycerol O-acyltransferase 2 (Q54GC1; physiological direction left-to-right; by similarity); dgat1, Diacylglycerol O-acyltransferase 1 (Q55BH9; physiological direction left-to-right; by similarity)
- Homo sapiens (Human): DGAT1, Diacylglycerol O-acyltransferase 1 (O75907; physiological direction left-to-right; by similarity); DGAT2, Diacylglycerol O-acyltransferase 2 (Q96PD7; physiological direction left-to-right; by similarity)
- Rattus norvegicus (Rat): Dgat2, Diacylglycerol O-acyltransferase 2 (Q5FVP8; physiological direction left-to-right; by similarity); Dgat1, Diacylglycerol O-acyltransferase 1 (Q9ERM3; physiological direction left-to-right; by similarity)
- Xenopus laevis (African clawed frog): dgat2, Diacylglycerol O-acyltransferase 2 (Q6PAZ3; physiological direction left-to-right; by similarity)
- Xenopus tropicalis (Western clawed frog) (Silurana tropicalis): dgat2, Diacylglycerol O-acyltransferase 2 (Q6P342; physiological direction left-to-right; by similarity)

Literature: PMID:23066022
